Arginine Vasopressin
Homo sapiens, Comparative Toxicogenomics Database, MeSH D001127

Arginine Vasopressin results in increased activity of protein:
- AVPR1A (PMID 31323226)

Interactions in context:
- vasopressin, 1-(1-mercaptocyclohexaneacetic acid)-2-(O- methyl-L-tyrosine)-8-L-arginine- inhibits the reaction [Arginine Vasopressin results in increased activity of AVPR1A protein] (PMID 31323226)

Effects on cell and tissue processes:
- [Arginine Vasopressin results in increased activity of AVPR1A protein] which results in increased positive regulation of phospholipase C-activating G protein-coupled receptor signaling pathway, in CHO Cells (PMID 31323226)
- vasopressin, 1-(1-mercaptocyclohexaneacetic acid)-2-(O- methyl-L-tyrosine)-8-L-arginine- inhibits the reaction [[Arginine Vasopressin results in increased activity of AVPR1A protein] which results in increased positive regulation of phospholipase C-activating G protein-coupled receptor signaling pathway], in CHO Cells (PMID 31323226)
